Reaction: Isonicotinoyl radical + NAD+ <=> Isonicotinoyl-NAD adduct
KEGG reaction R11907

[Equation]
Isonicotinoyl radical + NAD+ <=> Isonicotinoyl-NAD adduct

[Compounds]
NAD+ (C00003, C21H28N7O14P2)
Isonicotinoyl radical (C21754, C6H4NO)
Isonicotinoyl-NAD adduct (C21759, C27H32N8O15P2)

[Pathways]
Drug metabolism - other enzymes (map00983)

[Comment]
non-enzymatic
